Pathway figure: Schematic diagrams of the cytoprotective effects of H2S against hypoxia/ischemia-induced injury
Paper: Role of Cystathionine γ-Lyase/Hydrogen Sulfide Pathway in Cardiovascular Disease: A Novel Therapeutic Strategy?. Li Long Pan, et al. Antioxid Redox Signal. 2012 Jul 1;17(1):106-118. PMC3342562, F3

Caption: Schematic diagrams of the cytoprotective effects of H2S against hypoxia/ischemia-induced injury. H2S can protect cells from hypoxia/ischemia via different mechanisms. Up-regulation of H2S by pharmacological agents leads to an increase in the Bcl-2/Bax ratio and preservation of mitochondrial function, resulting in increased cell survival. Simultaneously, H2S may also directly enhance antioxidant enzymes superoxide dismutase (SOD) and glutathione peroxidase (GSH-Px), which act as reactive oxygen species (ROS) scavengers to neutralize its pro-oxidant activity. (To see this illustration in color the reader is referred to the web version of this article at www.liebertonline.com/ars).
